Participants:
- griseophenone B [griseophenone B(2−)]: CHEBI:193066; formula C16H13ClO6, charge -2; SMILES COc1cc([O-])c(C(=O)c2c(C)cc(O)cc2OC)c([O-])c1Cl
- reduced [NADPH--hemoprotein reductase]: GENERIC:11964; reactive part FMNH2 (CHEBI:57618)
- O2 [dioxygen]: CHEBI:15379; formula O2, charge 0; SMILES O=O
- H(+) [hydron]: CHEBI:15378; formula H, charge 1; SMILES [H+]
- desmethyl-dehydrogriseofulvin: CHEBI:193067; formula C16H13ClO6, charge 0; SMILES COC1=CC(=O)C=C(C)[C@]12Oc1c(Cl)c(OC)cc(O)c1C2=O
- oxidized [NADPH--hemoprotein reductase]: GENERIC:11965; reactive part FMN (CHEBI:58210)
- 2 x H2O [water]: CHEBI:15377; formula H2O, charge 0; SMILES O
Reaction SMILES (left to right): COC1=CC([O-])=C(C(=O)C2=C(C)C=C(O)C=C2OC)C([O-])=C1Cl.CC1=C(C)C=C2C(=C1)NC1=C(NC(=O)NC1=O)N2C[C@H](O)[C@H](O)[C@H](O)COP(=O)([O-])[O-].O=O.[H+]>>COC1=CC(=O)C=C(C)[C@]12OC1=C(Cl)/C(OC)=C/C(O)=C\1C2=O.CC1=C(C)C=C2C(=C1)/N=C1/C(=O)[N-]C(=O)N=C1N2C[C@H](O)[C@H](O)[C@H](O)COP(=O)([O-])[O-].[H]O[H].[H]O[H]
Status: approved, chemically balanced.

Enzymes curated in Swiss-Prot (1 proteins, 1 organisms):
- Penicillium aethiopicum: gsfF, Cytochrome P450 monooxygenase gsfF (D7PI20; physiological direction left-to-right; experimental; PMID:23978092)

Literature: PMID:23978092

These participants make up RHEA:73935: griseophenone B + reduced [NADPH--hemoprotein reductase] + O2 + H(+) = desmethyl-dehydrogriseofulvin + oxidized [NADPH--hemoprotein reductase] + 2 H2O
Cross-references: MetaCyc RXN-16537
